Organism: Homo sapiens
Source: DisGeNet, disease

Members (2):
1. CACNA2D2, NKX2-1

Category: Rheumatic Chorea